Extrinsic apoptotic signaling pathway via death domain receptors 1(Mouse)
Organism: Mus musculus
Type: Gene Ontology causal activity model
Gene products: Casp8, Fadd, Ripk1, Tnf, Tnfrsf1a, Tradd

Steps, upstream to downstream:
1. receptor ligand activity, enabled by Tnf
   occurs in: plasma membrane [PMID 8409382]
   part of: positive regulation of execution phase of apoptosis (part of extrinsic apoptotic signaling pathway via death domain receptors) [PMID 8409382]
   directly positively regulates (+) step 2 (Tnfrsf1a tumor necrosis factor receptor activity) [direct assay: PMID 1647956]

2. tumor necrosis factor receptor activity, enabled by Tnfrsf1a [direct assay: PMID 1647956]
   occurs in: plasma membrane [PMID 1647956]
   part of: positive regulation of execution phase of apoptosis (part of extrinsic apoptotic signaling pathway via death domain receptors) [PMID 10678933, PMID 10702415]
   provides input for step 3 (Tradd signaling adaptor activity) [sequence orthology: PMID 8565075]

3. signaling adaptor activity, enabled by Tradd [sequence orthology: PMID 8565075]
   occurs in: cytosol
   part of: positive regulation of execution phase of apoptosis (part of extrinsic apoptotic signaling pathway via death domain receptors) [PMID 8565075]
   provides input for step 5 (Fadd signaling adaptor activity) [direct assay: PMID 8565075]; step 4 (Ripk1 protein kinase activity)

4. protein kinase activity, enabled by Ripk1 [mutant phenotype: PMID 25015821]
   occurs in: cytosol
   part of: positive regulation of execution phase of apoptosis (part of extrinsic apoptotic signaling pathway via death domain receptors) [PMID 26555174]
   provides input for step 5 (Fadd signaling adaptor activity)

5. signaling adaptor activity, enabled by Fadd [direct assay: PMID 8565075]
   occurs in: cytosol
   part of: positive regulation of execution phase of apoptosis (part of extrinsic apoptotic signaling pathway via death domain receptors) [PMID 12887920, PMID 8565075]
   directly positively regulates (+) step 6 (Casp8 cysteine-type endopeptidase activator activity involved in apoptotic process)

6. cysteine-type endopeptidase activator activity involved in apoptotic process, enabled by Casp8 [direct assay: PMID 9837723]
   occurs in: cytosol
   part of: positive regulation of execution phase of apoptosis (part of extrinsic apoptotic signaling pathway via death domain receptors) [PMID 9729047, PMID 9837723]
Other statements:
- execution phase of apoptosis (part of extrinsic apoptotic signaling pathway via death domain receptors) [author statement supported by traceable reference: PMID 29053143]